Organism: Chlorobium phaeobacteroides (strain DSM 266 / SMG 266 / 2430)

Member: 2-succinyl-5-enolpyruvyl-6-hydroxy-3-cyclohexene-1-carboxylate synthase, gene menD (Cpha266_2089), UniProt A1BI74, EC 2.2.1.9
  isochorismate + 2-oxoglutarate + H(+) = 5-enolpyruvoyl-6-hydroxy-2-succinyl-cyclohex-3-ene-1-carboxylate + CO2 [RHEA:25593]
  Cofactors: Mg(2+), Mn(2+), thiamine diphosphate
  Evidence for the pathway: by sequence model

Pathway: menaquinone biosynthesis (quinol/quinone metabolism) in Chlorobium phaeobacteroides (strain DSM 266 / SMG 266 / 2430).
